A compound

## Properties
  Formula: C30H50O
  Exact mass: 426.3862
  Mol weight: 426.72

Name of this compound: Isoarborinol
KEGG compound C16973

## Cross-references
  CAS: 5532-41-2
  PubChem: 96023459
  ChEBI: 80835
  KNApSAcK: C00046043 C00046778
  J-GLOBAL: J12.742F
